Pathway: GMP biosynthesis
Organism: Rhodopseudomonas palustris (strain HaA2)

Class: Purine metabolism

Sub-pathway: GMP from XMP (L-Gln route)
Step 1 of 1: GMP synthase [glutamine-hydrolyzing], gene guaA (RPB_3189), UniProt Q2IV75, EC 6.3.5.2
  XMP + L-glutamine + ATP + H2O = GMP + L-glutamate + AMP + diphosphate + 2 H(+) [RHEA:11680]
  Function: Catalyzes the synthesis of GMP from XMP.
  Evidence for the pathway: by sequence model
